Pathway figure: Phenylacetic acid (PAA) biosynthesis pathway used in this study
Paper: Metabolic engineering of Escherichia coli to high efficient synthesis phenylacetic acid from phenylalanine. Lihua Zhang, et al. AMB Express. 2017;7:105. PMC5445031, Fig. 1
Automatic matches of the figure's words to Homo sapiens gene names (unchecked): ALDH1A2, ALDH5A1, ALDH9A1, ALDH3B1, ALDH1A3, ALDH3A2, ALDH1A1, ALDH7A1, ALDH2, ALDH3A1

Caption: The phenylacetic acid (PAA) biosynthesis pathway used in this study
